A human signalling or metabolic network element (an asterisk marks a variant)

Definition
DA -> DRD1 -> GNAS -> ADCY5 -> cAMP -> PKA -> CREB

Steps
1. DA (Dopamine) activates DRD1.
2. DRD1 activates GNAS.
3. GNAS activates ADCY5.
4. ADCY5 leads to cAMP (3', 5'-Cyclic AMP).
5. cAMP activates PKA (PRKACA+PRKACB+PRKACG).
6. PKA activates CREB (CREB3, CREB1, ATF2, ATF6B, CREB3L4, ATF4, CREB3L2, CREB3L3, CREB3L1, CREB5).

Metabolites
Dopamine (C03758)
3',5'-Cyclic AMP (C00575)

Genes
DRD1; dopamine receptor D1 (GeneID 1812)
GNAS; GNAS complex locus (GeneID 2778)
ADCY5; adenylate cyclase 5 (GeneID 111)
PRKACA; protein kinase cAMP-activated catalytic subunit alpha (GeneID 5566)
PRKACB; protein kinase cAMP-activated catalytic subunit beta (GeneID 5567)
PRKACG; protein kinase cAMP-activated catalytic subunit gamma (GeneID 5568)
CREB3; cAMP responsive element binding protein 3 (GeneID 10488)
CREB1; cAMP responsive element binding protein 1 (GeneID 1385)
ATF2; activating transcription factor 2 (GeneID 1386)
ATF6B; activating transcription factor 6 beta (GeneID 1388)
CREB3L4; cAMP responsive element binding protein 3 like 4 (GeneID 148327)
ATF4; activating transcription factor 4 (GeneID 468)
CREB3L2; cAMP responsive element binding protein 3 like 2 (GeneID 64764)
CREB3L3; cAMP responsive element binding protein 3 like 3 (GeneID 84699)
CREB3L1; cAMP responsive element binding protein 3 like 1 (GeneID 90993)
CREB5; cAMP responsive element binding protein 5 (GeneID 9586)

This network is DRD1-GNAS-AC-PKA signaling pathway.
KEGG network element N00410, Homo sapiens
Type: Reference

Network maps
Human cytomegalovirus (HCMV) (nt06167)

Pathways
Dopaminergic synapse (hsa04728)

References
Nishi A et al. Mechanisms for the modulation of dopamine d(1) receptor signaling in striatal neurons. Front Neuroanat 5:43 (2011) doi:10.3389/fnana.2011.00043
Neve KA et al. Dopamine receptor signaling. J Recept Signal Transduct Res 24:165-205 (2004) doi:10.1081/RRS-200029981
